Slc15a2 (MGI:MGI:1890457)
Organism: Mus musculus
Type: Gene Ontology causal activity model

Annotated activities:
- Slc15a2 has high-affinity oligopeptide transmembrane transporter activity [direct assay: PMID 11027540]
- Slc15a2 acts causally upstream of or within oligopeptide transport [direct assay: PMID 11027540]
Other statements:
- Slc15a2 (located in membrane) [direct assay: PMID 11027540]
- Slc15a2 (located in plasma membrane) [direct assay: PMID 11027540]